Data on one enzyme class from the literature (BRENDA) (part 2 of 2)

Britton, K.L.; Baker, P.J.; Fisher, M.; Ruzheinikov, S.; Gilmour, D.J.; Bonete, M.J.; Ferrer, J.; Pire, C.; Esclapez, J.; Rice, D.W. Analysis of protein solvent interactions in glucose dehydrogenase from the extreme halophile Haloferax mediterranei (2006), Proc. Natl. Acad. Sci. USA, 103, 4846-4851.
Organisms: Haloferax mediterranei, Haloferax mediterranei DSM 1411
Metals and ions: Zinc (a member of the zinc-containing medium chain polyol dehydrogenase family) [Haloferax mediterranei]
Crystal structure: 1.6 A structure determination of the enzyme using crystals grown under conditions that closely mimic those experienced within the cell of the halophile. The structure is compared with nonhalophilic homologues. Location of bound counterions in the structure. Analysis of protein-solvent interactions to further the understanding of the molecular basis of halophilic adaptation [Haloferax mediterranei]

Roth, S.; Praeg, A.; Wechsler, C.; Marolt, M.; Ferlaino, S.; Luedeke, S.; Sandon, N.; Wetzl, D.; Iding, H.; Wirz, B.; Mueller, M. Extended catalytic scope of a well-known enzyme asymmetric reduction of iminium substrates by glucose dehydrogenase (2017), ChemBioChem, 18, 1703-1706 .
Organisms: Bacillus subtilis
Substrates and products: D-glucose + NADP+ -> D-glucono-1,5-lactone + NADPH + H+; reduction of C=N bonds with good levels of conversion (more than 50%) and excellent enantioselectivity (up to more than 99% enantiomeric excess) by glucose dehydrogenase represents a promiscuous catalytic activity of this enzyme
Application: synthesis (glucose dehydrogenase is generally used to regenerate the expensive cofactor NADPH by oxidation of D-glucose to gluconolactone)

Hyskova, V.; Pliskova, V.; Cerveny, V.; Ryslava, H. NADP-dependent enzymes are involved in response to salt and hypoosmotic stress in cucumber plants (2017), Gen. Physiol. Biophys., 36, 247-258 .
Organisms: Cucumis sativus
Cofactors: NADPH
Source tissue: leaf; root
pH optimum: 7.8 (assay at)
Temperature optimum: 20 °C (assay at)

Enzyme: EC 1.1.1.119: glucose 1-dehydrogenase (NADP+).
Britton 2006, Protein: gdh (Q977U7) [Haloferax mediterranei, Haloferax mediterranei DSM 1411]
Britton 2006, Names used: GlcDH [Haloferax mediterranei]
Hyskova 2017, Names used: glucose-1-DH; NADP-glucose-1-dehydrogenase